EC 5.2.1.14: beta-carotene isomerase

Class: Isomerases (EC 5.-.-.-) > Cis-trans-isomerases (EC 5.2.-.-) > Cis-trans isomerases (EC 5.2.1.-)
Reaction catalysed:
- all-trans-beta-carotene = 9-cis-beta-carotene
Rhea reactions: all-trans-beta-carotene = 9-cis-beta-carotene (RHEA:34455)
Comments:
- The enzyme participates in a pathway leading to biosynthesis of strigolactones, plant hormones involved in promotion of symbiotic associations known as arbuscular mycorrhiza.
Cofactors recorded on its proteins: Fe cation (3)

Swiss-Prot proteins (3 in 3 organisms):
- Arabidopsis thaliana (Mouse-ear cress): D27 (Q7XA78)
- Medicago truncatula (Barrel medic) (Medicago tribuloides): D27 (R4HZ96)
- Oryza sativa subsp. japonica (Rice): D27 (C7AU21)
